Fatty acid beta-oxidation in Escherichia coli (strain K12 / DH10B)

Class: Lipid metabolism

Member: Fatty acid oxidation complex subunit alpha, gene fadB (ECDH10B_4035), UniProt B1XAK8, EC 4.2.1.17, 5.1.2.3, 5.3.3.8, 1.1.1.35
  a (3S)-3-hydroxyacyl-CoA + NAD(+) = a 3-oxoacyl-CoA + NADH + H(+) [RHEA:22432]
  a (3S)-3-hydroxyacyl-CoA = a (2E)-enoyl-CoA + H2O [RHEA:16105]
  a 4-saturated-(3S)-3-hydroxyacyl-CoA = a (3E)-enoyl-CoA + H2O [RHEA:20724]
  (3S)-3-hydroxybutanoyl-CoA = (3R)-3-hydroxybutanoyl-CoA [RHEA:21760]
  a (3Z)-enoyl-CoA = a 4-saturated (2E)-enoyl-CoA [RHEA:45900]
  a (3E)-enoyl-CoA = a 4-saturated (2E)-enoyl-CoA [RHEA:45228]
  Function: Involved in the aerobic and anaerobic degradation of long-chain fatty acids via beta-oxidation cycle. Catalyzes the formation of 3-oxoacyl-CoA from enoyl-CoA via L-3-hydroxyacyl-CoA. It can also use D-3-hydroxyacyl-CoA and cis-3-enoyl-CoA as substrate.
  Evidence for the pathway: by sequence model
Member: 3-ketoacyl-CoA thiolase, gene fadI (ECDH10B_2505), UniProt B1X9L5, EC 2.3.1.16
  an acyl-CoA + acetyl-CoA = a 3-oxoacyl-CoA + CoA [RHEA:21564]
  Location: Cytoplasm
  Function: Catalyzes the final step of fatty acid oxidation in which acetyl-CoA is released and the CoA ester of a fatty acid two carbons shorter is formed.
  Evidence for the pathway: by sequence model
Member: Fatty acid oxidation complex subunit alpha, gene fadJ (ECDH10B_2504), UniProt B1X9L4, EC 4.2.1.17, 5.1.2.3, 1.1.1.35
  a (3S)-3-hydroxyacyl-CoA = a (2E)-enoyl-CoA + H2O [RHEA:16105]
  a 4-saturated-(3S)-3-hydroxyacyl-CoA = a (3E)-enoyl-CoA + H2O [RHEA:20724]
  a (3S)-3-hydroxyacyl-CoA + NAD(+) = a 3-oxoacyl-CoA + NADH + H(+) [RHEA:22432]
  (3S)-3-hydroxybutanoyl-CoA = (3R)-3-hydroxybutanoyl-CoA [RHEA:21760]
  Location: Cytoplasm
  Evidence for the pathway: by sequence model
